Pathway figure: Transcriptional regulation of mitophagy
Paper: Mitophagy programs: mechanisms and physiological implications of mitochondrial targeting by autophagy. Anne Hamacher-Brady, et al. Cell Mol Life Sci. 2016;73:775-795. PMC4735260, F6
Candidate Homo sapiens genes, from OCR of the figure and alias matching: ATF4, FUNDC1, SP1, CITED2, BNIP3, E2F1
Candidate Mus musculus genes, from OCR of the figure and alias matching: Atf4, Fundc1, Sp1, Cited2, Bnip3, ras, E2f1, Foxo3

Caption: Transcriptional regulation of mitophagy. a Under conditions of mitochondrial and endoplasmic reticulum (ER) stress, Parkin expression can be induced by the PERK/ATF4 pathway, and suppressed by the JNK/c-Jun pathway. Further, p53 and Parkin interactions form complex crosstalk. p53 can induce Parkin expression, and Parkin can inhibit p53 expression, forming a negative feedback circuit. In addition, cytosolic p53 can inhibit Parkin translocation to mitochondria. b Nix expression is induced by G(q) signaling via SP1, by hypoxia via HIF1 and p53, and FOXO3. Nix expression can be suppressed via FOXO3 activation of CITED2. Both Nix and FUNDC1 are negatively co-regulated by microRNAs. miR-351 and hsa-miR-125a-5p target Nix, and miR-137 co-targets Nix and FUNDC1. c Bnip3 expression is increased by Ras activity and induced during hypoxia by HIF1. E2F and FOXO3 activate, and NFkB suppresses Bnip3 expression. Black arrows indicate post-translational regulation; green arrows indicate transcriptional activation; red arrows indicate transcriptional repression
